MNXR166070: Rhamnulokinase

Reaction: L-rhamnulose 1-phosphate + H(+) + ADP = ATP + L-rhamnulose
Mass and charge balanced.
Compounds:
- L-rhamnulose 1-phosphate (MNXM1104186; chebi:58313), C6H11O8P, charge -2, SMILES C[C@H](O)[C@H](O)[C@@H](O)C(=O)COP(=O)([O-])[O-]
- H(+) (MNXM1; mnx:PROTON), H, charge 1, SMILES [H+]
- ADP (MNXM40333; chebi:456216), C10H12N5O10P2, charge -3, SMILES NC1=NC=NC2=C1N=CN2[C@@H]1O[C@H](COP(=O)([O-])OP(=O)([O-])[O-])[C@@H](O)[C@H]1O
- ATP (MNXM3; chebi:30616), C10H12N5O13P3, charge -4, SMILES NC1=NC=NC2=C1N=CN2[C@@H]1O[C@H](COP(=O)([O-])OP(=O)([O-])OP(=O)([O-])[O-])[C@@H](O)[C@H]1O
- L-rhamnulose (MNXM731755; chebi:17897), C6H12O5, charge 0, SMILES C[C@H](O)[C@H](O)[C@@H](O)C(=O)CO
EC numbers: 2.7.1.5 (rhamnulokinase)

The same reaction in each source database:
- BiGG RMK (Rhamnulokinase): ADP C10H12N5O10P2 + H+ + L-Rhamnulose 1-phosphate = ATP C10H12N5O13P3 + L-Rhamnulose
- KEGG R03014 (ATP:L-rhamnulose 1-phosphotransferase): ATP + L-Rhamnulose <=> ADP + L-Rhamnulose 1-phosphate
- Rhea 20117: L-rhamnulose + ATP = L-rhamnulose 1-phosphate + ADP + H(+)
- SABIO-RK 2864: ATP + L-Rhamnulose = ADP + L-Rhamnulose 1-phosphate
- ModelSEED rxn02161 (ATP:L-rhamnulose 1-phosphotransferase; L-rhamnulokinase; L-rhamnulose kinase; R03014; RhuK; rhamnulokinase; rhamnulokinase (phosphorylating); rhamnulose kinase): ATP + L-Rhamnulose = ADP + H+ + L-Rhamnulose 1-phosphate
